Ubiquinone metabolism

Organism: Plasmodium falciparum 3D7
Source: Malaria Parasite Metabolic Pathways (MPMP)

Proteins in the map:
- 2-methoxy-6-polyprenyl-1,4-benzoquinol methylase: PF3D7_0204900 (2-methoxy-6-polyprenyl-1,4-benzoquinol methylase, mitochondrial, putative)
- 3-demethylubiquinol-9 3-O-methyltransferase: PF3D7_0724300 (3-demethylubiquinone-9 3-methyltransferase, putative)
- 3-demethylubiquinol-9 3-O-methyltransferase: PF3D7_0916600 (methyltransferase, putative)
- 4-hydroxybenzoate polyprenyltransferase: PF3D7_0607500 (4-hydroxybenzoate polyprenyltransferase, putative)
- ABC1 Protein required for UQ biosynthesis: PF3D7_0810200 (ABC1 family, putative, ABCK1)
- methyltransferase: PF3D7_0409300 (methyltransferase, putative)
- Monooxgenase: PF3D7_0815300 (FAD-dependent monooxygenase, putative)
- Oxidoreductase: PF3D7_0815300 (FAD-dependent monooxygenase, putative)
- UbiB Hydroxylase: PF3D7_0815300 (FAD-dependent monooxygenase, putative)
- ubiquinone biosynthesis protein COQ4: PF3D7_1112200 (ubiquinone biosynthesis protein COQ4, putative)
- ubiquinone/menaquinone biosynthesis methyltransferase: PF3D7_0407100 (methyltransferase, putative)
- ubiquinone/menaquinone biosynthesis methyltransferase: PF3D7_1455200 (methyltransferase aamt)

Category: Biochemistry > Cofactors & Other Substances
